dnaaf1 (ZFIN:ZDB-GENE-031114-4)
Organism: Danio rerio
Type: Gene Ontology causal activity model

Annotated activities:
- dnaaf1 acts causally upstream of or within determination of left/right symmetry [PMID 9334285]
- dnaaf1 acts causally upstream of or within convergent extension involved in gastrulation [PMID 20179356]
- dnaaf1 acts causally upstream of or within pronephros development [PMID 18385425]
- dnaaf1 acts causally upstream of or within axoneme assembly [PMID 18385425]
- dnaaf1 acts causally upstream of or within cell migration involved in heart jogging [PMID 18784369]
- dnaaf1 acts causally upstream of or within spermatogenesis [PMID 27996046]
- dnaaf1 acts causally upstream of or within embryonic heart tube morphogenesis [PMID 9334285]
- dnaaf1 acts causally upstream of or within heart jogging [PMID 9334285]
- dnaaf1 acts causally upstream of or within heart rudiment morphogenesis [PMID 18784369]
- dnaaf1 acts causally upstream of or within heart looping [PMID 9334285]
- dnaaf1 acts causally upstream of or within determination of heart left/right asymmetry [PMID 29228333]
- dnaaf1 acts causally upstream of or within cilium assembly [PMID 18385425]
- dnaaf1 acts causally upstream of or within gastrulation [PMID 23599692]